Mercaptopurine Drug Metabolism Action Pathway (PW145130)

Organism: Homo sapiens
Category: Drug Action

Compounds and other labels in the diagram:
Mercaptopurine